Pathway: 1-deoxy-D-xylulose 5-phosphate biosynthesis
Organism: Escherichia coli O45:K1 (strain S88 / ExPEC)

Class: Metabolic intermediate biosynthesis

Sub-pathway: 1-deoxy-D-xylulose 5-phosphate from D-glyceraldehyde 3-phosphate and pyruvate
Step 1 of 1: 1-deoxy-D-xylulose-5-phosphate synthase, gene dxs (ECS88_0415), UniProt B7MD78, EC 2.2.1.7
  D-glyceraldehyde 3-phosphate + pyruvate + H(+) = 1-deoxy-D-xylulose 5-phosphate + CO2 [RHEA:12605]
  Cofactors: Mg(2+), thiamine diphosphate
  Evidence for the pathway: by sequence model
